Biosynthesis of biruloquinone in Cladonia macilenta KoLRI003786

Organism: Cladonia macilenta KoLRI003786 (NCBI taxon 1353983)
Biosynthetic class: PKS
Locus: KE598559.1, positions 574147-593574. Evidence linking the locus to the compound: Gene expression correlated with compound production
Annotation: completeness unknown, quality questionable, entry retired (Missing gene annotations).

Compounds
- biruloquinone: SMILES COC1=C(O)C2=C3C(=C1)OC(=O)C1=C3C(=C(O)C=C1C)C(=O)C2=O; database ids npatlas:NPA033455

References: PMID 34065383, doi:10.3390/jof7050398